2-Amino-2-methyl-1,3-propandiol
KEGG compound C11260
Also called: Aminomethyl propanediol

Properties:
Formula: C4H11NO2
Exact mass: 105.0790
Mol weight: 105.14

Cross-references:
CAS: 115-69-5
PubChem: 13437
NIKKAJI: J35.183K
